A KEGG ortholog group

Reactions catalysed
Elymoclavine + 2 NADPH + 2 H+ + 2 Oxygen <=> Paspalic acid + 2 NADP+ + 3 H2O (R12828)

Pathways
Indole alkaloid biosynthesis (map00901)
Biosynthesis of secondary metabolites (map01110)

Name of this ortholog: cytochrome P450 monooxygenase CloA
KEGG ortholog K25463
Symbol: CLOA
EC: 1.14.13.-
